DTTP biosynthesis in Streptococcus pneumoniae (strain P1031)

Class: Pyrimidine metabolism

Member: Thymidylate synthase, gene thyA (SPP_0690), UniProt C1CJD5, EC 2.1.1.45
  dUMP + (6R)-5,10-methylene-5,6,7,8-tetrahydrofolate = 7,8-dihydrofolate + dTMP [RHEA:12104]
  Location: Cytoplasm
  Evidence for the pathway: by sequence model
